Organism: Erythrobacter litoralis (strain HTCC2594)

Member: Elongation factor P, gene efp (ELI_05265), UniProt Q2NAZ6
  Location: Cytoplasm
  Function: Involved in peptide bond synthesis. Stimulates efficient translation and peptide-bond synthesis on native or reconstituted 70S ribosomes in vitro. Probably functions indirectly by altering the affinity of the ribosome for aminoacyl-tRNA, thus increasing their reactivity as acceptors for peptidyl transferase.
  Evidence for the pathway: by sequence model

Pathway: polypeptide chain elongation (protein biosynthesis) in Erythrobacter litoralis (strain HTCC2594).
